# The Mpv17/Pmp22 4 TMS Putative Channel (Mpv17) Family (TC 1.A.126)

Transporter Classification Database family. Class 1: Channels/Pores; subclass 1.A: α-Type Channels. 12 transport systems.

1.A.126.1.1  Mitochondrial membrane Mpv17 (also called MAL and VIP17) protein of 176 aas and 4 TMSsv (Magyar et al. 1997).
Example: Mpv17 of Homo sapiens [Animals]
Protein: MPV17 (P39210) - Mitochondrial inner membrane protein Mpv17 - Homo sapiens (Human) - 4 TMS - Mitochondrion inner membrane / Multi-pass membrane protein

1.A.126.1.2  Mpv17 domain protein of 197 aas and 4 TMSs, Sym1.
Example: Sym1 of Saccharomyces cerevisiae [Fungi]
Protein: SYM1 (Q06563) - Protein SYM1 - Saccharomyces cerevisiae (strain ATCC 204508 / S288c) (Baker's yeast) - 4 TMS - Mitochondrion inner membrane / Multi-pass membrane protein

1.A.126.1.3  Peroxisomal membrane protein, Pmp22 or Pxmp2 of 195 aas and 4 TMSs. Seems to be involved in pore-formation and may contribute to the non-specific permeability of the peroxisomal membrane although this has been questioned (Egawa et al. 2009).
Example: Pxmp2 of Homo sapiens [Animals]
Protein: PXMP2 (Q9NR77) - Peroxisomal membrane protein 2 - Homo sapiens (Human) - 4 TMS - Peroxisome membrane / Multi-pass membrane protein

1.A.126.1.4  Mpv17 of 177 aas and 4 TMSs. It is involved in mitochondrial homeostasis, and control of oxidative phosphorylation and mitochondrial DNA (mtDNA) maintenance (Martorano et al. 2019). It is a non-selective cation channel that modulates the membrane potential under normal conditions as well as conditions of oxidative stress (See TC# 1.A.126.1.5).
Example: Mpv17 of Danio rerio (Zebrafish) (Brachydanio rerio)
Substrates: inorganic cation
Protein: mpv17 (Q5TZ51) - Mitochondrial inner membrane protein Mpv17 - Danio rerio (Zebrafish) (Brachydanio rerio) - 4 TMS - Mitochondrion inner membrane / Multi-pass membrane protein

1.A.126.1.5  Mpv17 of 176 aas and 4 TMSs. It is a non-selective cation channel that modulates the membrane potential under normal conditions as well as conditions of oxidative stress (Antonenkov et al. 2015). It has a pore diameter of 1.8 nm, located the channel's selectivity filter. The channel is weakly cation-selective and shows several subconductance states. Voltage-dependent gating of the channel is regulated by redox conditions and pH and is affected also in mutants mimicking a phosphorylated state. Likewise, the mitochondrial membrane potential (Δψm) and the cellular production of reactive oxygen species were higher in embryonic fibroblasts from Mpv17(-/-) mice. However, despite the elevated Δψm, the Mpv17-deficient mitochondria showed signs of accelerated fission. These observations uncover the role of MPV17 as a Δψm-modulating channel that apparently contributes to mitochondrial homeostasis.
Example: Mpv17 of Mus musculus
Substrates: inorganic anion, inorganic cation
Protein: Mpv17 (P19258) - Mitochondrial inner membrane protein Mpv17 - Mus musculus (Mouse) - 3 TMS - Mitochondrion inner membrane / Multi-pass membrane protein

1.A.126.1.6  PXMP2/4 family protein, 4-like of 264 aas and 4 - 6 TMSs.
Example: PXMP2/4 protein of Gossypium raimondii
Substrates: inorganic ion
Protein: XP_012463284.1 - PREDICTED: PXMP2/4 family protein 4-like - Gossypium raimondii - 5 TMS

1.A.126.1.7  Glomerulosclerosis Mpv17 of 249 aas and 4 TMSs.
Example: Mpv17 of Fusarium mexicanum
Protein: KAF5529385.1 - glomerulosclerosis Mpv17 - Fusarium mexicanum - 4 TMS

1.A.126.1.8  Uncharacterized protein of 314 aas and 4 TMSs.
Example: UP of Thalassiosira pseudonana
Protein: XP_002288780.1 - predicted protein - Thalassiosira pseudonana CCMP1335 - 3 TMS

1.A.126.1.9  Uncharacterized protein of 293 aas and 5 - 7 TMSs, with four distinct hydrophobic peaks in the C-terminal half of the protein plus 1 - 3 TMSs in the N-terminal half.
Example: UP of Chlorella variabilis
Protein: XP_005847969.1 - hypothetical protein CHLNCDRAFT_145456 - Chlorella variabilis - 5 TMS

1.A.126.1.10  Mitogen-activated protein kinase 1 with an N-terminal Mpv17 domain preceding the C-terminal kinase domain of 911 aas and 5 - 7 TMSs in the N-terminal domain.
Example: Mpv17- protein kiinase protein of Symbiodinium microadriaticum
Protein: OLP87777.1 - Mitogen-activated protein kinase kinase 1 - Symbiodinium microadriaticum - 5 TMS

1.A.126.1.11  Uncharacterized protein of 287 aas with a 150 aas N-terminal hydrophilic domain and a C-terminal Mpv17 domain with 4 TMSs.
Example: UP of Medioppia subpectinata
Protein: CAD7625038.1 - unnamed protein product - Medioppia subpectinata - 3 TMS

1.A.126.1.12  Uncharacterized protein of 268 aas and 5 TMSs, one N-terminal, followed by a 120 residues hydrophilic domain followed by the 4 TMS Mpv17 domain.
Example: UP of Chrysochromulina tobinii
Protein: KOO35184.1 - hypothetical protein Ctob_015248 - Chrysochromulina tobinii - 4 TMS